Dibutyl Phthalate
Salmo salar, Comparative Toxicogenomics Database, MeSH D003993

Dibutyl Phthalate results in increased expression of protein:
- SHBG (PMID 12408638)
